# Exonuclease
Organism: Homo sapiens
Source: UniProt keyword, keyword

Members (52):
- AEN, APEX1, APEX2, CNOT6, CNOT6L, CNOT7, CNOT8, DCLRE1B, DCLRE1C, DDX1, DIS3, DIS3L, DIS3L2, DXO, ERI1, ERI2, ERI3, EXD2, EXD3, EXO1, EXO5, EXOSC10, FAN1, FEN1, HELZ2, ISG20, ISG20L2, MEIOB, MGME1, MRE11, PAN2, PARN, PDE12, PLD3, PLD4, PNLDC1, PNPT1, POLD1, RAD9A, REXO1, REXO1L1P, REXO2, REXO4, REXO5, TATDN2, TDP1, TREX1, TREX2, TRIR, WRN
- XRN1, XRN2